A lipid-related gene of Rattus norvegicus (LIPID MAPS Proteome Database).

Summary: transcription factor; binds to the sterol regulatory element 1; regulates the transcription of genes important for sterol biosynthesis [RGD, Feb 2006]
Function: Transcriptional activator required for lipid homeostasis. Regulates transcription of the LDL receptor gene as well as the fatty acid and to a lesser degree the cholesterol synthesis pathway (By similarity). Binds to the sterol regulatory element 1 (SRE-1) (5'-ATCACCCCAC-3'). Has dual sequence specificity binding to both an E-box motif (5'-ATCACGTGA-3') and to SRE-1 (5'-ATCACCCCAC-3')
Ptm: At low cholesterol the SCAP/SREBP complex is recruited into COPII vesicles for export from the ER. In the Golgi complex SREBPs are cleaved sequentially by site-1 and site-2 protease. The first cleavage by site-1 protease occurs within the luminal loop, the second cleavage by site-2 protease occurs within the first transmembrane domain and releases the transcription factor from the Golgi membrane. Apoptosis triggers cleavage by the cysteine proteases caspase-3 and caspase-7 (By similarity)
Ptm: Phosphorylated by AMPK, leading to suppress protein processing and nuclear translocation, and repress target gene expression. Phosphorylation at Ser-395 by SIK1 represses activity possibly by inhibiting DNA-binding (By similarity)
Similarity: Belongs to the SREBP family
Similarity: Contains 1 bHLH (basic helix-loop-helix) domain
Subcellular Location: Endoplasmic reticulum membrane; Multi-pass membrane protein. Golgi apparatus membrane; Multi-pass membrane protein. Cytoplasmic vesicle, COPII-coated vesicle membrane; Multi-pass membrane protein. Note=Moves from the endoplasmic reticulum to the Golgi in the absence of sterols.
Subcellular Location: Processed sterol regulatory element-binding protein 1: Nucleus.
Subunit: Forms a tight complex with SCAP in the ER membrane. Efficient DNA binding of the soluble transcription factor fragment requires dimerization with another bHLH protein. Interacts with LMNA.
Tissue Specificity: Expressed predominantly in brown adipose tissue.
KEGG pathways: AMPK signaling pathway; Insulin signaling pathway; Non-alcoholic fatty liver disease (NAFLD)
Reactome pathways: Activation of gene expression by SREBF (SREBP); Circadian Clock; Developmental Biology; Fatty acid, triacylglycerol, and ketone body metabolism; Metabolism; Metabolism of lipids and lipoproteins; PPARA activates gene expression; Regulation of cholesterol biosynthesis by SREBP (SREBF); Regulation of lipid metabolism by Peroxisome proliferator-activated receptor alpha (PPARalpha); RORA activates circadian gene expression; Transcriptional regulation of white adipocyte differentiation
GO function: chromatin binding (IDA); DNA binding (ISS); protein complex binding (IPI); sequence-specific DNA binding (IDA); sequence-specific DNA binding transcription factor activity (ISS); sterol response element binding (ISS)
GO process: aging (IEP); cellular response to fatty acid (IEP); cellular response to insulin stimulus (IEP); cellular response to starvation (IDA); cholesterol metabolic process (IMP); circadian rhythm (IEA); insulin receptor signaling pathway (IEA); lipid biosynthetic process (ISS); lung development (IEP); negative regulation of insulin secretion (IEA); negative regulation of transcription from RNA polymerase II promoter (IEA); positive regulation of cholesterol biosynthetic process (IEA); positive regulation of histone deacetylation (IEA); positive regulation of transcription, DNA-templated (IMP); positive regulation of transcription from RNA polymerase II promoter (IEA); positive regulation of triglyceride biosynthetic process (ISS); regulation of fatty acid metabolic process (IEA); regulation of heart rate by chemical signal (IEA); response to cAMP (IEP); response to drug (IEP); response to fatty acid (IEP); response to food (IEP); response to glucagon (IEP); response to glucose (IEA); response to insulin (TAS); response to lipid (IEP); response to organic cyclic compound (IEP); response to peptide hormone (IEP); response to progesterone (IEP); response to retinoic acid (IEP); transcription, DNA-templated (IEA)
GO component: cytoplasm (ISS); cytoplasmic vesicle (IEA); endoplasmic reticulum (IEA); Golgi apparatus (IEA); integral component of membrane (IEA); intracellular membrane-bounded organelle (IDA); nucleus (IDA); protein complex (IDA)
Domains: Myc-type, basic helix-loop-helix (bHLH) domain

Together, these records describe Srebf1, sterol regulatory element binding transcription factor 1 (Rattus norvegicus).